Compound: 8-Demethyl-8-(2,3-di-O-methyl-alpha-L-rhamnosyl)tetracenomycin C
KEGG compound C20976

Properties:
Formula: C30H32O15
Exact mass: 632.1741
Mol weight: 632.56

Reactions:
S-Adenosyl-L-methionine + 8-Demethyl-8-(2-O-methyl-alpha-L-rhamnosyl)tetracenomycin C <=> S-Adenosyl-L-homocysteine + 8-Demethyl-8-(2,3-di-O-methyl-alpha-L-rhamnosyl)tetracenomycin C (R10957, EC 2.1.1.306)
S-Adenosyl-L-methionine + 8-Demethyl-8-(2,3-di-O-methyl-alpha-L-rhamnosyl)tetracenomycin C <=> S-Adenosyl-L-homocysteine + 8-Demethyl-8-(2,3,4-tri-O-methyl-alpha-L-rhamnosyl)tetracenomycin C (R10958, EC 2.1.1.307)

Pathways:
Biosynthesis of type II polyketide products (map01057)
Metabolic pathways (map01100)
Biosynthesis of secondary metabolites (map01110)

Modules:
Elloramycin biosynthesis, 8-demethyltetracenomycin C => elloramycin A (M00784)

Classification:
Lipids > PK  Polyketides > PK13 Aromatic polyketides > PK1312 Other aromatic polyketides

Cross-references:
PubChem: 254741435
